Pathway figure: Programmed cell death protein 1 (PD-1) ligand (PD-L1) involvement in T-cell mediated suppression and maintenance of immune evasion
Paper: XIST and TSIX: Novel Cancer Immune Biomarkers in PD-L1-Overexpressing Breast Cancer Patients. Esraa A. Salama, et al. Front Oncol. 2019;9:1459. PMC6966712, F6

Caption: Programmed cell death protein 1 (PD-1) ligand (PD-L1) involvement in T-cell mediated suppression and maintenance of immune evasion. Under physiological conditions, T cell is activated against any foreign antigen presented on the surface of antigen-presenting cell through major histocompatibility complex (MHC) by means of T-cell receptor (TCR) phosphorylation when oligomerization of TCR/CD3 chains takes place; this is followed by recruitment of activated Lck and Zap-70 to the phosphorylated immunoreceptor tyrosine-based activation motif (ITAM) of TCR tail, and this leads to the start of downstream TCR-signaling cascade. In cancer state, when PD-L1 present on cancer cells interacts with PD-1 expressed on T-cell surface, SHP-2 is recruited to ITSM, and the two tyrosine residues on PD-1 cytoplasmic tail acquire a phosphorylated status. This will result in dephosphorylated Lck and Zap-70 and hence their inactivation. Furthermore, PD-L1-PD-1 ligation suppresses PI3K/AKT/mTOR pathway, which affects normal T-cell metabolic pathway, shifting the pathway toward fatty acid oxidation (FAO) instead of glycolysis and amino acid metabolism, resulting in creation of immune suppressive milieu through enhanced T regulatory cells (immune suppressive cells) and exhausted T-cell differentiation and impaired effector and memory T cells differentiation.
